Organism: Staphylococcus aureus (strain N315)

Sub-pathway: (S)-lactate from pyruvate
Step 1 of 1: L-lactate dehydrogenase 1, gene ldh1 (SA0232), UniProt P65256, EC 1.1.1.27
  (S)-lactate + NAD(+) = pyruvate + NADH + H(+) [RHEA:23444]
  Location: Cytoplasm
  Evidence for the pathway: by sequence model
Step 1 of 1: L-lactate dehydrogenase 2, gene ldh2 (SA2395), UniProt P99119, EC 1.1.1.27
  (S)-lactate + NAD(+) = pyruvate + NADH + H(+) [RHEA:23444]
  Location: Cytoplasm
  Function: Catalyzes the conversion of lactate to pyruvate (Potential). Contributes to S.aureus growth during nitrosative stress in both aerobically and anaerobically cultured cells, despite playing a secondary role in this resistance mechanism (By similarity).
  Evidence for the pathway: by sequence model

Pathway: pyruvate fermentation to lactate (fermentation) in Staphylococcus aureus (strain N315).
